SynGO synapse annotation of Atp6v1d
Organism: Mus musculus
Type: Gene Ontology causal activity model
Rationale: This annotation is part of a systematic annotation of all synaptic vesicle V-ATPases. Rationale: The luminal V-ATPase is known to be present in the membrane of synaptic vesicles where it drives the import of neurotransmitter molecules via a range of antiporter protein complexes (PMID:28383767). The mammalian V-ATPases consists of a peripheral V1 domain and an integral V0 domain that together play a role in synaptic vesicle proton loading (PMID: 16524922, 32165585). The V1 domain is known to be involved in ATP hydrolysis while the V0 domain is known to be involved in proton translocation across the synaptic vesicle membrane. The annotated paper explores the role of V-ATPase in synaptic vesicle proton loading with regards to synaptic vesicle endo/exocytosis. Figure 1B: V-ATPase tagged subunits expressed in hippocampal neurons shows a punctate fluorescent pattern and colocalises with presynaptic marker Synaptobrevin2-pHluorin (Syb2-pHl) indicating a localisation in presynaptic boutons. Figure 4A and S4: Fluorescence recovery curves of GFP-V1B2 show a decrease in ampltidue in silence conditions (0 mM Ca2+, 1 mM TTX) compared to a depolarised condition (45 mM K+). Similar profiles were observed for subunits GFP-V1A and GFP-V1H. Upon lumenal pH neutralisation (NH4Cl) and alkalinization (FCCP) conditions, fluorescence recovery of GFP-V1B2 is almost completely abolished indicating a crucial role of intravesicular pH as a regulator of V-ATPase assembly at presynaptic boutons. Figure 5A-C: A significant decrease in cumulative exocytosis amplitude is observed in the presence of SaliPhe (70% for V0c-pHl and 65% for Syb2-pHl) indicating that pharmocologically locking the assembly of V-ATPase leads to a decline in release. Figure 7E: Schematic depicts the role of V-ATPase assembly/disassembly in NT uptake coupled to the SV exo/endocytosis cycle.". Experimental description: Dissociated hippocampal cultures from postnatal day 0
Gene products: Atp6v1d

Annotated activities:
1. activity of Atp6v1d [cell-based assay, fluorescence recovery after photobleaching, over expression analysis, pharmacological assay: PMID 28793259]
   part of: synaptic vesicle lumen acidification (occurs in hippocampal formation) [PMID 28793259]